trestolone
Homo sapiens, Comparative Toxicogenomics Database, MeSH C064709

Interactions in context:
- trestolone inhibits the reaction [CYP19A1 protein affects the metabolism of Androstenedione] (PMID 12628686)
